D-ribose degradation in Edwardsiella ictaluri (strain 93-146)

Class: Carbohydrate metabolism

Sub-pathway: D-ribose 5-phosphate from beta-D-ribopyranose
Step 1 of 2: D-ribose pyranase, gene rbsD (NT01EI_3896), UniProt C5BDG5, EC 5.4.99.62
  beta-D-ribopyranose = beta-D-ribofuranose [RHEA:25432]
  Location: Cytoplasm
  Evidence for the pathway: by sequence model
